PMEPA1 (prostate transmembrane protein, androgen induced 1)
Signalling relations curated in SPIKE. Organism: Homo sapiens.

Upstream: MYC inhibits (-) PMEPA1 by transcription regulation. MYC putative target genes [Zeller 2006, PMID 17093053]
Interacts with: UBQLN4 (IP) [PMID 16713569]; NEDD4 (IP) [PMID 16713569]